A compound

Properties:
  Formula: C4H6O2
  Exact mass: 86.0368
  Mol weight: 86.09

Reactions:
  this compound + H2O <=> 4-Hydroxyacid (R03708, EC 3.1.1.25)

Classification:
  Lipids > FA  Fatty acyls > FA07 Fatty esters > FA0704 Lactones

The compound described above: gamma-Butyrolactone
KEGG compound C01770
Also called: 1,4-Lactone

Comment:
  Generic compound in reaction hierarchy

Cross-references:
  CAS: 96-48-0
  PubChem: 4903
  LIPIDMAPS: LMFA07040004
  PDB-CCD: GBL[PDBj]
  NIKKAJI: J3.971C
